Organism: Homo sapiens

Regulation collected from pathway and interaction resources:
- FYN (Tyrosine-protein kinase Fyn) activates [this gene product] [PhosphoSite, SIGNOR, iPTMnet; PMID 10930415]
- AR (Androgen receptor) regulates transcription of [this gene product] [HTRIdb; PMID 20610535]
- FOXP3 (Forkhead box protein P3) regulates transcription of [this gene product] [HTRIdb; PMID 20554955]
- Phosphorylation at Tyr33 by FYN [PhosphoSite, SIGNOR; PMID 10930415]
- Binding partners, no direction known: EZR [HPRD, InnateDB; PMID 10793131]; TPRN [HINT, IntAct; PMID 33961781, 32296183]

Intercellular roles and location: intracellular, ion channel, plasma membrane, transmembrane, transporter

Target: CLIC5
Identifier: Q9NZA1
Protein name: Chloride intracellular channel protein 5